A KEGG ortholog group

Reactions catalysed:
* 18-Carbamoyl-3,5,7,9,11,13,15,17-octaoxooctadecanoyl-[acp] + NADPH + H+ <=> C-9 Reduced nonaketamide + NADP+ (R06642)
* 7,9,12-Octaketide intermediate 1 + NADPH + H+ <=> 7,9,12-Octaketide intermediate 2 + NADP+ (R09262)
* 7,9,12-Decaketide intermediate 1 + NADPH + H+ <=> 7,9,12-Decaketide intermediate 2 + NADP+ (R09263)
* 7,9,12-Decaketide intermediate 4 + NADPH + H+ <=> 7,9,12-Decaketide intermediate 5 + NADP+ (R09264)

Pathways:
* Tetracycline biosynthesis (map00253)
* Biosynthesis of type II polyketide backbone (map01056)
* Metabolic pathways (map01100)
* Biosynthesis of secondary metabolites (map01110)

Modules:
* Type II polyketide backbone biosynthesis, acyl-CoA + malonyl-CoA => polyketide (M00778)

Functional classification:
* KEGG Orthology (KO) > Brite Hierarchies > Protein families: metabolism > Lipid biosynthesis proteins
* KEGG Orthology (KO) > Brite Hierarchies > Protein families: metabolism > Polyketide biosynthesis proteins
* Lipid biosynthesis proteins > Polyketide synthase > Component type
* Polyketide biosynthesis proteins > Polyketide synthase (PKS) > Type II PKS > C7-C14 cyclized polyketide type > Octaketide PKS
* Polyketide biosynthesis proteins > Polyketide synthase (PKS) > Type II PKS > C7-C14 cyclized polyketide type > Nonaketide PKS
* Polyketide biosynthesis proteins > Polyketide synthase (PKS) > Type II PKS > C7-C14 cyclized polyketide type > Decaketide PKS

The ortholog described above: ketoreductase
KEGG ortholog K12420
Symbol: actIII, oxyJ, snoaD, aknA
EC: 1.1.1.-

References:
* Hallam SE et al. Nucleotide sequence, transcription and deduced function of a gene involved in polyketide antibiotic synthesis in Streptomyces coelicolor. Gene 74:305-20 (1988) PMID:2469622
* Korman TP et al. Structural analysis of actinorhodin polyketide ketoreductase: cofactor binding and substrate specificity. Biochemistry 43:14529-38 (2004) doi:10.1021/bi048133a
* Zhang W et al. Engineered biosynthesis of a novel amidated polyketide, using the malonamyl-specific initiation module from the oxytetracycline polyketide synthase. Appl Environ Microbiol 72:2573-80 (2006) doi:10.1128/AEM.72.4.2573-2580.2006
* Pickens LB and Tang Y. Oxytetracycline biosynthesis. J Biol Chem 285:27509-15 (2010) doi:10.1074/jbc.R110.130419
* Ylihonko K et al. A gene cluster involved in nogalamycin biosynthesis from Streptomyces nogalater: sequence analysis and complementation of early-block mutations in the anthracycline pathway. Mol Gen Genet 251:113-20 (1996) PMID:8668120
* Raty K et al. Cloning and characterization of Streptomyces galilaeus aclacinomycins polyketide synthase (PKS) cluster. Gene 293:115-22 (2002) doi:10.1016/S0378-1119(02)00699-6
